MNXR186356: reaction in the MetaNetX namespace

Reaction: adenosine 3',5'-bisphosphate (MNXM1103458) = 3'-phosphoadenylyl sulfate (MNXM1104555) + a sialyl-Lewis x epitope (MNXM735773)
Not balanced or not checked.
Compounds:
- adenosine 3',5'-bisphosphate (MNXM1103458; chebi:58343), C10H11N5O10P2, charge -4, SMILES NC1=NC=NC2=C1N=CN2[C@@H]1O[C@H](COP(=O)([O-])[O-])[C@@H](OP(=O)([O-])[O-])[C@H]1O
- 3'-phosphoadenylyl sulfate (MNXM1104555; chebi:58339), C10H11N5O13P2S, charge -4, SMILES NC1=NC=NC2=C1N=CN2[C@@H]1O[C@H](COP(=O)([O-])OS(=O)(=O)[O-])[C@@H](OP(=O)([O-])[O-])[C@H]1O
- a sialyl-Lewis x epitope (MNXM735773; metacycM:sLex-Antigen), C31H50N2O23*, charge -1, SMILES [*]O[C@@H]1O[C@H](CO)[C@@H](O[C@@H]2O[C@H](CO)[C@H](O)[C@H](O[C@@]3(C(=O)[O-])C[C@H](O)[C@@H](NC(C)=O)[C@H]([C@H](O)[C@H](O)CO)O3)[C@H]2O)[C@H](O[C@@H]2O[C@@H](C)[C@@H](O)[C@@H](O)[C@@H]2O)[C@H]1NC(C)=O

The same reaction in each source database:
- ModelSEED rxn45541: 3-phosphoadenylylsulfate + sLex-Antigen = Adenosine 3-5-bisphosphate + H+
